Reaction: UDPglucose + Nerol <-> UDP + Neryl beta-D-glucoside (SABIO-RK)
MetaNetX Reaction: MNXR144397

Sorghum bicolor: cyanohydrin beta-glucosyltransferase (EC 2.4.1.85), UGT85B1 (Q9SBL1). Source: The in vitro substrate regiospecificity of recombinant UGT85B1, the cyanohydrin glucosyltransferase from Sorghum bicolor (PMID 12946413).
  Nerol + UDPglucose => UDP + Neryl beta-D-glucoside; rate law Michaelis-Menten; recombinant; pH 7.5, 30 °C; Km(Nerol) 0.00113 M, concentration(UDPglucose) 0.0002 M, kcat/Km(Nerol) 50 M^-1 s^-1, kcat 0.06 s^-1, concentration(Nerol) 1e-05 to 0.005 M, concentration(unknown compound) 0.0021 mg/ml